Organisms with evidence: Bacillus subtilis subsp. subtilis str. 168, Homo sapiens, Escherichia coli str. K-12 substr. MG1655, Saccharomyces cerevisiae
Source: MetaCyc

Reaction steps:
1. ATP + UTP + L-glutamine + H2O => 2 H+ + ADP + phosphate + CTP + L-glutamate (EC 6.3.4.2)
   enzyme: CTP synthetase [Bacillus subtilis], encoded by pyrG (BSU37150)
   enzyme: CTP synthase [Homo sapiens], encoded by CTPS2 (Q9NRF8), CTPS1 (P17812)
   enzyme: CTP synthetase [Escherichia coli], encoded by pyrG (b2780); cofactors: Mg2+; activated by GTP (allosteric); inhibited by thiourea dioxide (irreversible), NADH, CTP (competitive), 2-thiouridine 5'-triphosphate (competitive), NADPH, gemcitabine 5'-triphosphate (competitive), GTP (allosteric), L-glutamate-5-semialdehyde (mixed); located in cytosol
2. 2 H2O + CTP => 2 H+ + 2 phosphate + CMP (EC 3.6.1.5)
   enzyme: CTP diphosphohydrolase, gene not recorded (protein apyrase)
   enzyme: CTP phosphohydrolase [Bacillus subtilis], encoded by ytkD (BSU30630); cofactors: Mg2+
   enzyme: CTP diphosphatase [Saccharomyces cerevisiae], encoded by YND1 (YER005W); cofactors: Mn2+; located in Golgi membrane
3. 2 H2O + UTP => 2 H+ + 2 phosphate + UMP (EC 3.6.1.5)
   enzyme: UTP diphosphohydrolase [Homo sapiens], encoded by ENTPD1 (P49961); cofactors: Ca2+; located in plasma membrane (sensu Animalia)
   enzyme: UTP diphosphohydrolase, gene not recorded (protein apyrase)
   enzyme: UTP phosphatase [Saccharomyces cerevisiae], encoded by YND1 (YER005W); cofactors: Mn2+; located in Golgi membrane
   enzyme: UTP phosphohydrolase [Bacillus subtilis], encoded by ytkD (BSU30630); cofactors: Mg2+

Genes (6): pyrG, CTPS2, CTPS1, ytkD, YND1, ENTPD1

Pathway name: UTP and CTP dephosphorylation II

Identifier: PWY-7177
Synonyms: pyrimidine nucleotides dephosphorylation
Pathway class: UTP and CTP Dephosphorylation
Expected taxonomic range: Bacteria; Eukaryota
Key reactions: CTP diphosphatase; UTP phosphatase
